7,8-dihydroneopterin triphosphate biosynthesis in Salmonella paratyphi C (strain RKS4594)

Class: Cofactor biosynthesis

Sub-pathway: 7,8-dihydroneopterin triphosphate from GTP
Step 1 of 1: GTP cyclohydrolase 1, gene folE (SPC_1509), UniProt C0Q0U7, EC 3.5.4.16
  GTP + H2O = 7,8-dihydroneopterin 3'-triphosphate + formate + H(+) [RHEA:17473]
  Evidence for the pathway: by sequence model
